thermozymocidin
Rattus norvegicus, Comparative Toxicogenomics Database, MeSH C001996

Interactions in context:
- thermozymocidin inhibits the reaction [Dronabinol results in increased expression of NUPR1 mRNA] (PMID 16616335)
